Nup42 (MGI:MGI:2387631)
GO-CAM causal activity model. Organism: Mus musculus.

Other statements:
- Nup42 (located in photoreceptor outer segment (part of retina)) [direct assay: PMID 22183407]